# XK-related protein 8
KEGG ortholog K26813
Symbol: XKR8

[Pathways]
- Efferocytosis (map04148)

[Genes in model organisms]
- Homo sapiens (human): XKR8
- Mus musculus (house mouse): Xkr8
